Data on one enzyme class from the literature (BRENDA)
Reaction: Hydrolysis of Met-/-Xaa dipeptides.

Johnson, G.L.; Brown, J.L. Partial purification and characterization of two peptidases from Neurospora crassa (1974), Biochim. Biophys. Acta, 370, 530-540.
Organisms: Neurospora crassa
Natural substrates and products: Met-amino acid + H2O -> ?
Substrates and products: Ala-Ala + H2O => Ala + Ala; Ala-Leu + H2O => Ala + Leu; Ala-Met + H2O => Ala + Met; ethionyl-Ala + H2O => ethionine + Ala; Leu-Ala + H2O => Leu + Ala; Met-Ala + H2O => Met + Ala (best substrate); Met-Ile + H2O => Met + Ile; Met-Leu + H2O => Met + Leu; Met-Met + H2O => Met + Met; Met-Ser + H2O => Met + Ser; Met-Thr + H2O => Met + Thr; norleucyl-Ala + H2O => norleucine + Ala; Ser-Ala + H2O => Ser + Ala; Thr-Ala + H2O => Thr + Ala
Metals and ions: Co2+ (52% of activity with manganese); Fe2+ (21% of activity with manganese); Mn2+; Zn2+ (20% of activity with manganese)
Inhibitors (-): EDTA; p-chloromercuribenzoate (100% inhibition at 1 mM)
KM: 0.25-0.31 mM for Met-Ala; 0.42-1.02 mM for Met-Ile; 0.57-0.6 mM for Met-Ser
Specific activity: 200 µmol/min/mg
Molecular weight: 110000-114000 Da (gel filtration)
pH optimum: 8.5 (substrate Met-Ala)
pH range: 5.5-9.5 (substrate Met-Ala)
Purification: partial

Brown, J.L. Purification and properties of dipeptidase M from Escherichia coli B (1973), J. Biol. Chem., 248, 409-416.
Organisms: Escherichia coli
Natural substrates and products: Met-amino acid + H2O -> ?
Substrates and products: Ala-Met + H2O => Ala + Met; Gly-Gly + H2O => Gly + Gly; Leu-Ala + H2O => Leu + Ala; Met-Ala + H2O => Met + Ala; Met-Gly + H2O => Met + Gly; Met-Ile + H2O => Met + Ile; Met-Leu + H2O => Met + Leu; Met-Ser + H2O => Met + Ser; Met-Thr + H2O => Met + Thr; Met-Val + H2O -> Met + Val; Ser-Ala + H2O => Ser + Ala; Thr-Ala + H2O => Thr + Ala
Metals and ions: Mn2+ (also protects against heat inactivation)
Inhibitors (-): EDTA (Mn2+ may restore enzyme activity after EDTA treatment); iodoacetate (100% inhibition at 10 mM, 10 mM mercaptoethanol restores activity); p-chloromercuribenzoate (100% inhibition at 0.1 mM); Zn2+
KM: 0.13 mM for Met-Val; 0.25-0.31 mM for Met-Ala; 0.42-1.02 mM for Met-Ile; 0.45 mM for Met-Leu; 0.53 mM for Met-Thr; 0.57-0.6 mM for Met-Ser
Specific activity: 1100 µmol/min/mg
Subunits: dimer (2 * 47000, SDS-PAGE)
Molecular weight: 47000 Da (2 * 47000, SDS-PAGE); 93000-95000 Da (gel filtration)
pH optimum: 7.8-9 (substrate Met-Ala)
pH range: 5.5-9.5 (substrate Met-Ala)
Thermal stability: 50 °C (below, 30 min, Mn2+ protects against heat inactivation)
Stability: generally unstable
Storage: 4°C, 10 mM imidazole buffer, pH 7.2, 2 mg/ml bovine serum albumin, 30 days, 50% loss of activity

Woessner, J.F. Met-X dipeptidase (2004), Handbook of proteolytic enzymes (Barrett, A. J. , Rawlings, N. D. , Woessner, J. F. , eds. ) Academic Press, 1, 1018-1020.
Organisms: Escherichia coli
Substrates and products: Met-Ala + H2O -> Met + Ala (cleaved most rapidly); Met-Glu + H2O -> Met + Glu (cleaved at about 10% of the maximal rate); Met-Gly + H2O -> Met + Gly (cleaved at about 60% of the maximal rate); Met-Ile + H2O -> Met + Ile (cleaved at about 10% of the maximal rate); Met-Leu + H2O -> Met + Leu (cleaved at about 60% of the maximal rate); Met-Ser + H2O -> Met + Ser (cleaved most rapidly); Met-Thr + H2O -> Met + Thr (cleaved at about 60% of the maximal rate); Met-Val + H2O -> Met + Val (cleaved at about 10% of the maximal rate)
Metals and ions: Mn2+ (is the only divalent cation to restore activity following EDTA treatment)
Inhibitors (-): iodoacetic acid; PCMB (inhibition is reversed by 2-mercaptoethanol)
Subunits: dimer (2 * 47000, SDS-PAGE)
Molecular weight: 47000 Da (2 * 47000, SDS-PAGE); 94000 Da (gel filtration)
pH optimum: 7.8-9
Stability: unstable in absence of metal ions and reducing agents. Mn2+ is the best cation for maintaining stability

Enzyme: EC 3.4.13.12: Met-Xaa dipeptidase.
Class: Hydrolases > Acting on peptide bonds (peptidases) > Dipeptidases
Synonyms: methionyl dipeptidase, dipeptidase M
KEGG pathways: Cysteine and methionine metabolism